Curated chemical-gene interactions, Comparative Toxicogenomics Database
Organism: Homo sapiens

The compound results in increased expression of mRNA:
- ABCA1, ACOT2, GPAM, PCK2, PPARA, PPARG, SAA1, SREBF1 (PMID 35337807)
- ANGPTL4, ATF3, DDIT3, HMOX1, PLIN2, POR, PPARD (PMID 23567314)

The compound results in decreased expression of mRNA:
- CYP1A1, CYP3A4, CYP7A1, FABP1, GK, HMGCS2, MBL2, SCD, SERPIND1, SERPINF2, SLC25A20 (PMID 23567314)
- BDH2, GSTA1, SLCO1B1, UGT1A1 (PMID 35337807)

The compound affects the expression of mRNA:
- CYP4A11, EHHADH, FASN, HMGCS1, MTTP, NR1I3, SOD1, SULT2A1 (PMID 35337807)
- APOA2, CPT1A, HADHA, PLIN2, TXNIP (PMID 23567314)

The compound results in decreased activity of protein:
- HSD11B2 (PMID 36878351)
- HSD3B1 (PMID 36122607)
- SRD5A1 (PMID 38574835)

The compound results in increased activity of protein:
- NR1I2 (PMID 28115241)
- PPARA (PMID 28857218)
- PPARG (PMID 23391484)

The compound affects the expression of protein:
- CDH5, ITGA1 (PMID 33677611)

The compound binds to protein:
- THRA (PMID 24819616)

Interactions in context:
- CD36 protein results in increased uptake of the compound (PMID 35380827)
- the compound binds to and results in decreased activity of PTPN11 protein (PMID 27572461)
- the compound affects the reaction [Thyroxine binds to TTR protein] (PMID 27528273)

Effects on cell and tissue processes:
- the compound results in decreased developmental growth, in Musculoskeletal System (PMID 26895313)
- the compound affects glucose homeostasis, in Plasma (PMID 32807188)
- [the compound results in increased negative regulation of thyroid hormone generation] which results in decreased secretion of and results in decreased abundance of Thyroxine, in Fetal Blood (PMID 31518930)
- [the compound results in increased negative regulation of thyroid-stimulating hormone secretion] which results in decreased secretion of TSHB protein, in Fetal Blood (PMID 31518930)
- the compound results in increased positive regulation of cell population proliferation, in Liver, Hepatocytes (PMID 35337807)
- the compound affects thyroid hormone metabolic process, in Fetal Blood (PMID 33243245)

Compound: perfluorododecanoic acid (MeSH C522391)
